An enzyme class
Reactions measured:
- 2,5-Dihydro-5-oxofuran-2-acetate <-> cis,cis-Muconate
- 2-Hydroxy-2-hydropyrone-4,6-dicarboxylate <-> 4-Carboxy-2-hydroxymuconate semialdehyde
- 4-Carboxymethyl-4-methylbut-2-en-1,4-olide <-> 3-Methyl-cis,cis-hexadienedioate
- 3-Chloro-cis,cis-muconate <-> CO2 + HCl + Protoanemonin
- 3-Methyl-cis,cis-hexadienedioate <-> Methylmuconolactone
- 3-Fluoro-cis,cis-muconate <-> CO2 + Protoanemonin + HF
- 2,4-Dichloro-cis,cis-muconate <-> Dichloromuconolactone
- 2-Chloro-cis,cis-muconate <-> Chloromuconolactone
- 2-Methyl-cis,cis-muconate <-> Methylmuconolactone

EC 5.5.1.1, muconate cycloisomerase (SABIO-RK enzyme)
Other names: 2,5-dihydro-5-oxofuran-2-acetate lyase (decyclizing); muconate cycloisomerase I; cis,cis-muconate-lactonizing enzyme; cis,cis-muconate cycloisomerase; muconate lactonizing enzyme; 4-carboxymethyl-4-hydroxyisocrotonolactone lyase (decyclizing); CatB; MCI
Class: Isomerases > Intramolecular lyases > Intramolecular lyases